Transcription factor: EPAS1 (endothelial PAS domain protein 1)
Species: Homo sapiens
Database: CollecTRI
Content: signed transcription factor to target gene interactions collected from curated and text-mined resources

Activated targets (34):
- KDM7A (lysine demethylase 7A): SIGNOR; PMID 32938217
- NDRG1 (N-myc downstream regulated 1): GEREDB; PMID 18508787
- KDM2B (lysine demethylase 2B): SIGNOR; PMID 32938217
- SERPINE1 (serpin family E member 1): DoRothEA-A, ExTRI, GEREDB, HTRI, TRRUST; PMID 15039136, 16778202, 17570486, 17804822, 20039838, 20061373
- KDM6B (lysine demethylase 6B): SIGNOR; PMID 32938217
- FLT1 (fms related receptor tyrosine kinase 1): ExTRI, GEREDB, TRRUST; PMID 15192019, 18625704, 19616846
- KDM3A (lysine demethylase 3A): SIGNOR; PMID 32938217
- CDKN1B (cyclin dependent kinase inhibitor 1B): GEREDB; PMID 19342889
- MMP13 (matrix metallopeptidase 13): ExTRI, GEREDB; PMID 20495570, 23417678
- KDM5A (lysine demethylase 5A): SIGNOR; PMID 32938217
- KDM5C (lysine demethylase 5C): SIGNOR; PMID 32938217
- HBB (hemoglobin subunit beta): SIGNOR; PMID 20534544
- KDM4B (lysine demethylase 4B): SIGNOR; PMID 32938217
- VEGFA (vascular endothelial growth factor A): DoRothEA-A, ExTRI, GEREDB, HTRI, NTNU curated, TRRUST; PMID 10531360, 11301389, 11350893, 11751212, 11912213, 12750296, 15156561, 15191799, 15192019, 16778202, 16900513, 16920734 and 13 more
- MSC (musculin): TRRUST; PMID 21081659
- RUNX2 (RUNX family transcription factor 2): ExTRI, TFactS; PMID 18442887
- KDM2A (lysine demethylase 2A): SIGNOR; PMID 32938217
- MMP14 (matrix metallopeptidase 14): TRRUST; PMID 15592504
- CXCL8 (C-X-C motif chemokine ligand 8): CytReg, ExTRI; PMID 21925595
- COL10A1 (collagen type X alpha 1 chain): GEREDB, TRRUST; PMID 20495570
- PTPRZ1 (protein tyrosine phosphatase receptor type Z1): SIGNOR, TRRUST; PMID 15833863, 20224786
- CCR7 (C-C motif chemokine receptor 7): GEREDB, TRRUST; PMID 19305150, 20738921
- CACNA1A (calcium voltage-gated channel subunit alpha1 A): SIGNOR; PMID 15833863
- ADM (adrenomedullin): ExTRI, GEREDB; PMID 12099714, 18508787
- PRDX2 (peroxiredoxin 2): Pavlidis2021; PMID 26837221
- TEK (TEK receptor tyrosine kinase): ExTRI, GEREDB; PMID 10495286, 15192019, 15851592
- KDM4C (lysine demethylase 4C): SIGNOR; PMID 32938217
- KDR (kinase insert domain receptor): ExTRI, GEREDB; PMID 12464608, 15192019
- LDHA (lactate dehydrogenase A): ExTRI, NTNU curated; PMID 9746763
- TAGLN (transgelin): ExTRI, NTNU curated; PMID 24464808
- KDM5B (lysine demethylase 5B): SIGNOR; PMID 32938217
- PROX1 (prospero homeobox 1): Pavlidis2021; PMID 23395615
- CA9 (carbonic anhydrase 9): DoRothEA-A, GEREDB, TRRUST; PMID 12171890, 20061373
- HBA2 (hemoglobin subunit alpha 2): SIGNOR; PMID 20534544

Repressed targets (6):
- CYP51A1 (cytochrome P450 family 51 subfamily A member 1): ExTRI, NTNU curated; PMID 24353279
- BNIP3 (BCL2 interacting protein 3): GEREDB; PMID 20513003
- NANOG (Nanog homeobox): GEREDB; PMID 19755485
- POU5F1 (POU class 5 homeobox 1): ExTRI, GEREDB; PMID 16510872, 19755485, 20139178
- KDM1A (lysine demethylase 1A): SIGNOR; PMID 32938217
- AHR (aryl hydrocarbon receptor): GEREDB; PMID 17968679

Targets with no sign in the literature, counted as activated by default (53):
- ADORA2A (adenosine A2a receptor): DoRothEA-A; PMID 19541651
- AKT1 (AKT serine/threonine kinase 1): ExTRI; PMID 24062466
- BHLHE40 (basic helix-loop-helix family member e40): DoRothEA-A; PMID 17097563
- BMAL1 (basic helix-loop-helix ARNT like 1): GEREDB; PMID 20950696
- CDH5 (cadherin 5): ExTRI; PMID 17563748, 23645533
- CITED2 (Cbp/p300 interacting transactivator with ED-rich tail 2): ExTRI; PMID 17804822, 19035510
- CSF1R (colony stimulating factor 1 receptor): ExTRI; PMID 20644254
- CTCF (CCCTC-binding factor): ExTRI; PMID 18207574
- DBH (dopamine beta-hydroxylase): GEREDB; PMID 19457096
- DDC (dopa decarboxylase): ExTRI; PMID 19457096
- EFNA1 (ephrin A1): ExTRI; PMID 18434321
- EGF (epidermal growth factor): ExTRI; PMID 18625704
- EGLN1 (egl-9 family hypoxia inducible factor 1): ExTRI; PMID 22451659
- EGLN3 (egl-9 family hypoxia inducible factor 3): DoRothEA-A, ExTRI; PMID 15156561, 20061373
- EIF3E (eukaryotic translation initiation factor 3 subunit E): ExTRI; PMID 20713899
- ENO1 (enolase 1): GEREDB; PMID 18423372
- EP300 (EP300 lysine acetyltransferase): ExTRI; PMID 22402494
- EPAS1 (endothelial PAS domain protein 1): ExTRI; PMID 11751212, 21602888
- EPO (erythropoietin): DoRothEA-A, ExTRI; PMID 16281953, 16971531, 17712557, 17804822, 18056838, 9000051, 9113979
- F12 (coagulation factor XII): ExTRI; PMID 18838541
- F7 (coagulation factor VII): ExTRI, HTRI; PMID 17018600, 22402494
- FGF2 (fibroblast growth factor 2): ExTRI; PMID 17324924, 18625704
- FLVCR1 (FLVCR choline and heme transporter 1): ExTRI; PMID 24576667
- GABRG2 (gamma-aminobutyric acid type A receptor subunit gamma2): ExTRI; PMID 19571379
- GAPDH (glyceraldehyde-3-phosphate dehydrogenase): ExTRI; PMID 12697324
- GHRHR (growth hormone releasing hormone receptor): ExTRI; PMID 12824304
- HIF1A (hypoxia inducible factor 1 subunit alpha): ExTRI; PMID 12482866, 16924414
- HIF3A (hypoxia inducible factor 3 subunit alpha): ExTRI, GEREDB; PMID 19571379
- HLA-DRB1 (major histocompatibility complex, class II, DR beta 1): ExTRI; PMID 18544564
- IL18R1 (interleukin 18 receptor 1): ExTRI; PMID 20644254
- INS (insulin): ExTRI; PMID 17202795
- IRS1 (insulin receptor substrate 1): GEREDB; PMID 15258146, 17202795
- KCNJ11 (potassium inwardly rectifying channel subfamily J member 11): ExTRI; PMID 22403787, 24898587
- NEDD8 (NEDD8 ubiquitin like modifier): ExTRI; PMID 21193393
- NPPB (natriuretic peptide B): ExTRI; PMID 17822384
- PDGFB (platelet derived growth factor subunit B): DoRothEA-A; PMID 20061373
- PGR (progesterone receptor): ExTRI; PMID 19325003
- PIK3R1 (phosphoinositide-3-kinase regulatory subunit 1): ExTRI; PMID 24062466
- PLAUR (plasminogen activator, urokinase receptor): GEREDB; PMID 16778202
- PROM1 (prominin 1): ExTRI; PMID 23840432
- PTEN (phosphatase and tensin homolog): ExTRI; PMID 19483472
- PTHLH (parathyroid hormone like hormone): ExTRI; PMID 20890122
- PTK6 (protein tyrosine kinase 6): ExTRI; PMID 23928995
- ROR2 (ROR family WNT receptor 2): ExTRI; PMID 20185829
- SCGB3A1 (secretoglobin family 3A member 1): GEREDB; PMID 20660313
- SLC2A4 (solute carrier family 2 member 4): ExTRI, GEREDB; PMID 15258146, 17202795
- SOD2 (superoxide dismutase 2): ExTRI; PMID 17322295
- SPHK1 (sphingosine kinase 1): ExTRI; PMID 18055454
- TERT (telomerase reverse transcriptase): DoRothEA-A, ExTRI; PMID 17699105
- TFRC (transferrin receptor): ExTRI; PMID 11301389
- USF2 (upstream transcription factor 2, c-fos interacting): TRRUST; PMID 23991099
- VCAM1 (vascular cell adhesion molecule 1): ExTRI, GEREDB; PMID 18451309
- WDR83 (WD repeat domain 83): ExTRI; PMID 24030251
